4-acetamidobutanal (Homo sapiens): relations recorded in Recon X
Pathway Commons derived these pairs by rule from the database's reactions. Any PMIDs belong to those reactions, and may not test the pair.

4-acetamidobutanal is produced from N-acetylputrescinium [PMID 4156831].
4-acetamidobutanal is used to produce 4-acetamidobutanoate.